(Glc)1 (GlcA)2
KEGG glycan G08225

Properties:
- Mass: 532.4
- Composition: (Glc)1 (GlcA)2

Cross-references:
- CCSD
- GlyTouCan: G66598BQ
- JCGGDB: JCGG-STR013825
